L-Lactaldehyde (cpd00334) in ModelSEED biochemistry

formula C3H6O2, charge 0, mass 74.0; SMILES C[C@H](O)C=O; InChIKey BSABBBMNWQWLLU-VKHMYHEASA-N

Synonyms: (2S)-2-hydroxypropanal; (S)-lactaldehyde; (S)-Lactaldehyde; L-2-Hydroxypropionaldehyde; L-2-hydroxypropionaldehyde; lactald; lactaldehyde

KEGG C00424; MetaCyc LACTALD; ChEBI 18041; BiGG lald__L

Formed in:
- NAD + 1,2-Propanediol <=> NADH + H+ + L-Lactaldehyde (rxn01615, EC 1.1.1.77)
- NADP + 1,2-Propanediol <=> NADPH + H+ + L-Lactaldehyde (rxn01617, EC 1.1.1.55)
- 2-Dehydro-3-deoxy-L-rhamnonate <=> Pyruvate + L-Lactaldehyde (rxn01619, EC 4.1.2.-, 4.1.2.53)
- L-Fuculose1-phosphate <=> Glycerone-phosphate + L-Lactaldehyde (rxn01620, EC 4.1.2.17)
- L-Rhamnulose 1-phosphate <=> Glycerone-phosphate + L-Lactaldehyde (rxn01621, EC 4.1.2.19)
- Glycerol => H2O + L-Lactaldehyde (rxn15106, EC 4.2.1.30)
- NAD + (S)-Propane-1,2-diol <=> NADH + H+ + L-Lactaldehyde (rxn15317, EC 1.1.1.77)
- NADP + (S)-Propane-1,2-diol <=> NADPH + H+ + L-Lactaldehyde (rxn15345, EC 1.1.1.21, 1.1.1.55)
- NADP + (R)-1,2-Propanediol <=> NADPH + H+ + L-Lactaldehyde (rxn36304, EC 1.1.1.71)
- NAD + (R)-1,2-Propanediol <=> NADH + H+ + L-Lactaldehyde (rxn36305, EC 1.1.1.71)
Consumed in:
- H2O + NAD + L-Lactaldehyde => NADH + 2 H+ + L-Lactate (rxn01053, EC 1.2.1.-, 1.2.1.21)
- NADP + L-Lactaldehyde <=> NADPH + H+ + 2-Oxopropanal (rxn01618, EC 1.1.1.283, 1.2.1.49)
- NAD + L-Lactaldehyde <=> NADH + H+ + 2-Oxopropanal (rxn15341, EC 1.1.1.21)
- H2O + NADP + L-Lactaldehyde => NADPH + 2 H+ + L-Lactate (rxn19115, EC 1.2.1.-)
- L-Lactaldehyde + Oxidized-Factor-F420 <=> 2-Oxopropanal + Reduced-Factor-F420 (rxn20835, EC 1.1.1.-, 1.1.98.5)
- NAD + L-Lactaldehyde => NADH + L-Lactate (rxn30724)
- H2O + NAD + L-Lactaldehyde => NADH + 2 H+ + Lactate (rxn32268, EC 1.2.1.22)
- H2O + NADP + L-Lactaldehyde => NADPH + 2 H+ + D-Lactate (rxn36644, EC 1.2.1.5)
- H2O + NAD + L-Lactaldehyde => NADH + 2 H+ + D-Lactate (rxn36645, EC 1.2.1.5)
- H2O + NADP + L-Lactaldehyde => NADPH + Pyruvate + 4 H+ (rxn36653, EC 1.2.1.5)
- H2O + NAD + L-Lactaldehyde => NADH + Pyruvate + 4 H+ (rxn36654, EC 1.2.1.5)
- NAD + CoA + L-Lactaldehyde <=> NADH + H+ + Lactoyl-CoA (rxn42417)